γ-glutamyl kinase (Glutamate 5-kinase, PRO1, UniProt P32264)

Organism: Saccharomyces cerevisiae S288C
EC: 2.7.2.11
Copies in the complex: 4

Function:
Catalyzes the transfer of a phosphate group to glutamate to form glutamate 5-phosphate which rapidly cyclizes to 5-oxoproline.

Reactions catalysed:
L-Glutamic acid + Adenosine triphosphate => Adenosine diphosphate + γ-L-glutamyl 5-phosphate

Regulation:
L-Proline inhibits (-) γ-glutamyl kinase